EC 3.2.1.22: alpha-galactosidase (BRENDA) (part 15 of 19)
Reaction: Hydrolysis of terminal, non-reducing alpha-D-galactose residues in alpha-D-galactosides, including galactose oligosaccharides, galactomannans and galactolipids

pH optimum (continued):
- 5; Rattus norvegicus, Trametes cinnabarina, Phlebia radiata, Helianthus annuus, Tenebrio molitor, Oryza sativa, Glycine max, Penicillium griseoroseum, Saccharolobus solfataricus, Aspergillus terreus, Penicillium canescens, Aspergillus nidulans, Sphingomonas sp., Diehliomyces microsporus [Brady 1967, Ohtakara 1984, Prendecka 2003, Kim 2003, Grossmann 2001, Kim 2002, Li 2007, Falkoski 2006, Brouns 2006, Shankar 2009, Sinitsyna 2008, Ferreira 2011, Nakai 2010, Shankar 2011, Zhou 2012, Yang 2015]
- 5 (alpha-galactosidase I); Vigna unguiculata, Cajanus indicus [Alani 1989, Dey 1974]
- 5 (assay at); Aspergillus terreus, Lactobacillus acidophilus [Ferreira 2011, Fredslund 2011]
- 5 (enzyme form P1); Glycine max [Guimaraes 2001]
- 5 (free enzyme); Debaryomyces hansenii [Baffa Junior 2018]
- 5 (intracellular enzyme); Debaryomyces hansenii [Viana 2009]
- 5-5.5; Epidinium ecaudatum, Thermotoga maritima, Thermomyces lanuginosus, Tachigali multijuga [Dey 1972, Liebl 1998, Miller 2001, Rezessy-Szabo 2007a, Fialho 2008, Rezessy-Szabo 2007b]
- 5-5.5 (alpha-galactosidase II); Pisum sativum [Dey 1972]
- 5-5.5 (alpha-galactosidase II, p-nitrophenyl alpha-D-galactoside as substrate); Vicia faba [Dey 1972]
- 5-6 (depends on substrate); Acremonium chrysogenum [Zaprometova 1990]
- 5-6.5 (0117SA12); Streptomyces olivaceus [Oishi 1975]
- 5.1; Eudiplodinium maggii [Dey 1972]
- 5.2; Sus scrofa, Stachys affinis [Dey 1972, Ueno 1980]
- 5.2 (larger form); Cucumis sativus [Smart 1980]
- 5.2 (uterus); Rattus norvegicus [Dey 1972]
- 5.3; Spinacia oleracea, Polyplastron multivesiculatum [Dey 1972]
- 5.3 (alpha-galactosidase I, phenyl alpha-D-galactoside as substrate); Coffea sp. [Dey 1972, Courtois 1966]
- 5.3 (alpha-galactosidase II); Plantago ovata [Dey 1972]
- 5.3 (alpha-galactosidase II2); Vigna unguiculata [Alani 1989]
- 5.4; Streptomyces olivaceus [Dey 1972]
- 5.4 (form A); Homo sapiens [Mapes 1973b]
- 5.5; Haliotis corrugata, Bifidobacterium breve [Kusumoto 2000, Zhao 2008]
- 5.5 (alpha-galactosidase 1); Carica papaya [Soh 2006]
- 5.5 (alpha-galactosidase II); Lupinus angustifolius [Plant 1982]
- 5.5 (assay at); Flavobacterium sp. [Zhou 2010]
- 5.5 (enzyme form P2); Glycine max [Guimaraes 2001]
- 5.5 (highest activity); Aspergillus terreus [Ferreira 2011]
- 5.5 (p-nitrophenyl alpha-D-galactoside as substrate); Medicago sativa [Itoh 1979]
- 5.5 (raffinose as substrate); Lens culinaris [Dey 1994]
- 5.5 (smaller form); Cucumis sativus [Smart 1980]
- 5.5-5.7; Prunus dulcis [Dey 1972, Malhotra 1967]
- 5.5-6.5; Bifidobacterium breve [Xiao 2000]
- 5.6; Ophryoscolex caudatus [Dey 1972]
- 5.6-6; Streptococcus pneumoniae [Dey 1972]
- 5.6-6.3; Streptococcus equinus [Dey 1972]
- 5.8; Spodoptera frugiperda [Grossmann 2001]
- 5.9 (alpha-galactosidase I); Plantago ovata [Dey 1972]
- 5.9 (alpha-galactosidase II1); Vigna unguiculata [Alani 1989]
- 5.9 (artificial substrates); Citrullus lanatus [Itoh 1986]
- 5.9-6.4 (alpha-galactosidase I); Bacteroides ovatus [Gheradini 1985]
- 6; Melolontha melolontha, Lens culinaris, Aspergillus ficuum, Ganoderma lucidum, Arachis hypogaea, Streptomyces griseoloalbus, Bifidobacterium bifidum, Bifidobacterium longum subsp. Longum [Dey 1972, Corchete 1987, Zapater 1990, Sripuan 2003, Bryant 2001, Anisha 2007, Goulas 2009, Sasaki 2021]
- 6 (alpha-galactosidase I); Geobacillus stearothermophilus [Pederson 1980]
- 6 (alpha-galactosidase II); Castanea sativa [Dey 1981a]
- 6 (alpha-galactosidase II, phenyl alpha-D-galactoside as substrate); Coffea sp. [Dey 1972]
- 6 (p-nitrophenyl alpha-D-galactoside as substrate); Lens culinaris [Dey 1994]
- 6-6.5 (alpha-galactosidase I, p-nitrophenyl alpha-D-galactoside as substrate); Vicia faba [Dey 1972]
- 6.1; Lens culinaris, Saccharopolyspora erythraea [Dey 1983, Post 2005]
- 6.3; Vicia sativa, Coffea sp., Acer pseudoplatanus [Dey 1972, Haibach 1991, Keegstra 1970]
- 6.3 (alpha-galactosidase II); Coffea sp. [Courtois 1966]
- 6.3-6.5 (alpha-galactosidase II); Bacteroides ovatus [Gheradini 1985]
- 6.4; Phaseolus vulgaris [Dhar 1994]
- 6.5; Aspergillus sp., Thermothielavioides terrestris [Waghmare 2007, Saad 2012]
- 6.5 (alpha-galactosidase I); Lupinus angustifolius [Plant 1982]
- 6.5-6.7; Phaseolus vulgaris [Dey 1972]
- 6.5-7; Geobacillus stearothermophilus [Gote 2006]
- 6.6 (assay at, pH-optimum estimated for); Phlebotomus papatasi [Jacobson 2007]
- 6.7-7.7; Pseudoalteromonas sp., Pseudoalteromonas sp. KMM 701 [Balabanova 2010, Golotin 2016]
- 6.8; Escherichia coli, Yersinia pestis [Kawamura 1976, Cao 2008]
- 7; Poterioochromonas malhamensis [Dey 1981b]
- 7 (alpha-galactosidase II); Geobacillus stearothermophilus [Pederson 1980]
- 7 (at 90°C in 50 mM sodium phosphate buffer); Thermotoga neapolitana [Miller 2001]
- 7.2 (form B); Homo sapiens [Mapes 1973b]
- 7.4 (assay at); Saccharomyces cerevisiae [Fernandez-Leiro 2010b]
- 7.5; Escherichia coli, Cocos nucifera, Cucurbita pepo, Corynebacterium murisepticum, Thermotoga neapolitana, Absidia sp. (in: Fungi), Priestia megaterium, Arabidopsis thaliana [Dey 1972, Mujer 1984, Gaudreault 1983, Nadkarni 1992, McCutchen 1996, Li 2006, Patil 2010, Peters 2010]
- 7.5 (assay at); Cucumis sativus, Citrobacter freundii [Meng 2008, Hu 2009, Chakladar 2011]
- 7.5-8; Caldanaerobius polysaccharolyticus [King 2002]

pH range:
- 2-6 (pH 2.0: about 50% of maximal activity, pH 6.0: about 50% of maximal activity); Thermomyces lanuginosus [Puchart 2000]
- 2-9; Saccharomyces pastorianus [Lazo 1978]
- 2.5 (complete loss of activity); Penicillium canescens [Sinitsyna 2008]
- 3-5 (more than 80% of maximum activity); Fusarium sp. [Cao 2009a]
- 3-6.5 (pH 3.0: enzyme P1 shows about 60% of maximal activity, enzyme P2 shows about 70% of maximal activity, pH 6.5: enzyme p1 shows about 30% of maximal activity, enzyme P2 shows about 75% of maximal activity); Glycine max [Guimaraes 2001]
- 3-7.2; Citrullus lanatus [Itoh 1986]
- 3-7.5 (wild type enzyme); Homo sapiens [Ishii 2007]
- 3-8 (pH 3.0: about 40% of maximal activity, pH 8.0: about 30% of maximal activity); Phlebia radiata [Prendecka 2003]
- 3-9; Coffea sp., Geobacillus stearothermophilus [Zhu 1996, Gote 2006]
- 3.4-9 (at 4°C); Phaseolus vulgaris [Dhar 1994]
- 3.5-5.5 (intracellular enzyme); Debaryomyces hansenii [Viana 2009]
- 3.5-5.5 (pH 3.5 about 60% of maximal activity, pH 5.5 about 10% of maximal activity); Homo sapiens [Poulos 1978]
- 3.5-6 (pH 6.0 about 10% of maximal activity); Rattus norvegicus [Brady 1967]
- 3.5-6.5 (mutant enzymes); Homo sapiens [Ishii 2007]
- 3.5-7.5; Aspergillus sp. [Waghmare 2007]
- 3.6-5.4 (pH 3.6: about 75% of maximal activity, pH 5.4: about 40% of maximal activity, wild-type enzyme and mutant enzymes S65T, S65A and E66D); Homo sapiens [Ishii 2000]
- 4-6 (the enzyme exhibits 60% and 73% of the maximum activity at pH 4.0 and 6.0, respectively. At pH 3.0 and 7.0, there is hardly any alpha-galactosidase activity remaining); Diehliomyces microsporus [Yang 2015]
- 4-6.5 (over 60% activity of the immobilized enzyme is determined between 4.0 and 6.5); Debaryomyces hansenii [Baffa Junior 2018]
- 4-6.5 (pH 4.0: about 45% of maximal activity, pH 6.5: about 40% of maximal activity); Tenebrio molitor [Grossmann 2001]
- 4-7 (at 5°C for 72 h); Athelia rolfsii [Kaji 1972]
- 4-8; Cocos nucifera [Mujer 1984]
- 4.3-6.5 (more than 50% activity between pH 4.3 and 6.5); Limosilactobacillus fermentum [Carrera-Silva 2006]
- 4.5-6.5 (more than 50% activity between pH 4.5 and 6.5); Sphingomonas sp. [Zhou 2012]
- 4.5-7 (more than 50% of maximal activity at pH 4.5 and pH 7.0, at 75°C); Thermotoga maritima [Miller 2001]
- 4.5-7 (pH 4.0: about 15% of maximal activity, pH 4.5: about 90% of maximal activity, pH 7.0: about 45% of maximal activity); Haliotis corrugata [Kusumoto 2000]
- 4.5-7.5 (pH 4.5: about 40% of maximal activity, pH 7.5: about 40% of maximal activity); Spodoptera frugiperda [Grossmann 2001]
- 5-6.5; Limosilactobacillus fermentum [Garro 1993]
- 5-7; Streptomyces griseoloalbus [Anisha 2007]
- 5-7 (55% activity retained); Flavobacterium sp. [Zhou 2010]
- 5.5-10 (pH 5.5: about 60% of maximal activity, pH 10.0: about 45% of maximal activity); Caldanaerobius polysaccharolyticus [King 2002]
- 5.5-7.5; Geobacillus stearothermophilus [Gote 2007]
- 5.5-9.3; Thermotoga neapolitana [Duffaud 1997]
- 7 (complete loss of activity); Penicillium canescens, Tachigali multijuga [Sinitsyna 2008, Fialho 2008]
- 7.5-8; Arabidopsis thaliana [Peters 2010]

Temperature optimum:
- 100-105 °C; Thermotoga neapolitana [Duffaud 1997, McCutchen 1996]
- 20-22 °C; Pseudoalteromonas sp. [Balabanova 2010]
- 30 °C; Aspergillus sp., Streptomyces griseoloalbus [Waghmare 2007, Anisha 2007]
- 30 °C (assay at); Saccharomyces cerevisiae [Fernandez-Leiro 2010b]
- 35 °C (alpha-galactosidase 3); Carica papaya [Soh 2006]
- 37 °C; Escherichia coli, Haliotis corrugata, Yersinia pestis, Homo sapiens [Kawamura 1976, Kusumoto 2000, Cao 2008, Tsukimura 2011]
- 37 °C (assay at); Rattus norvegicus, Homo sapiens, Cucumis sativus, Citrobacter freundii, Lactobacillus acidophilus [Brady 1967, Mapes 1972, Meng 2008, Hu 2009, Chakladar 2011, Fredslund 2011]
- 40 °C (assay at); Aspergillus terreus [Ferreira 2011]
- 40 °C (isoform Ag-II); Acinetobacter sp. [E 2015]
- 45 °C; Cyamopsis tetragonoloba, Aspergillus flavipes, Oryza sativa, Penicillium griseoroseum [McCleary 1988, Ozsoy 2003, Li 2007, Falkoski 2006]
- 45 °C (activity with p-nitrophenyl alpha-D-galactopyranoside); Oryza sativa [Kim 2002]
- 45 °C (alpha-galactosidase 2); Carica papaya [Soh 2006]
- 45 °C (assay at); Flavobacterium sp. [Zhou 2010]
- 45 °C (enzyme form P1); Glycine max [Guimaraes 2001]
- 45-50 °C (9917S2, 0117SA12, 098SA1); Streptomyces olivaceus [Oishi 1975]
- 50 °C; Cocos nucifera, Aspergillus nidulans, Arachis hypogaea, Limosilactobacillus fermentum, Rhizopus sp., Glycine max, Talaromyces flavus, Bifidobacterium breve, Tachigali multijuga, Rhizopus sp. ACCC 30795, Penicillium chrysogenum sp. 23, Bifidobacterium longum subsp. Longum [Mujer 1984, Rios 1993, Bryant 2001, Carrera-Silva 2006, Cao 2007, Falkoski 2006, Simerska 2007, Zhao 2008, Fialho 2008, Cao 2009b, Nakai 2010, Yakimova 2017, Sasaki 2021]
- 50 °C (enzyme form P2); Glycine max [Guimaraes 2001]
- 50 °C (optimal temperature); Aspergillus terreus [Ferreira 2011]
- 50-55 °C (9929S1); Streptomyces olivaceus [Oishi 1975]
- 50-60 °C (isoform Ag-I); Acinetobacter sp. [E 2015]
- 50-65 °C (096S14, 053A1); Streptomyces olivaceus [Oishi 1975]
- 55 °C; Monascus pilosus, Limosilactobacillus fermentum, Pleurotus floridanus, Penicillium canescens, Bispora sp., Priestia megaterium, Diehliomyces microsporus [Wong 1986, Garro 1993, Ramalingam 2007, Sinitsyna 2008, Wang 2010, Patil 2010, Yang 2015]
- 55 °C (intracellular enzyme); Debaryomyces hansenii [Viana 2009]
- 55 °C (optimal temperature); Aspergillus terreus [Ferreira 2011]
- 60 °C; Saccharum officinarum, Trichoderma reesei, Aspergillus ficuum, Phlebia radiata, Fusarium sp., Sphingomonas sp., Rhizomucor miehei [Chinen 1981, Zeilinger 1993, Zapater 1990, Prendecka 2003, Cao 2009a, Zhou 2012, Katrolia 2012]
- 60 °C (alpha-galactosidase II); Umbelopsis vinacea [Shibuya 1997]
- 60 °C (free enzyme); Debaryomyces hansenii [Baffa Junior 2018]
- 60 °C (optimal temperature); Aspergillus terreus [Ferreira 2011]
- 65 °C; Thermomyces lanuginosus, Aspergillus terreus, Geobacillus stearothermophilus, Penicillium canescens [Rezessy-Szabo 2007a, Falkoski 2006, Gote 2006, Shankar 2009, Sinitsyna 2008, Shankar 2011, Rezessy-Szabo 2007b]
- 65 °C (alpha-galactosidase 1); Carica papaya [Soh 2006]
- 65-70 °C; Thermomyces lanuginosus [Puchart 2000]
- 70 °C; Vonarxula javanica, Ganoderma lucidum, Rasamsonia emersonii, Thermothielavioides terrestris [Cavazzoni 1987, Sripuan 2003, Simila 2010, Saad 2012]
- 73 °C; Absidia sp. (in: Fungi) [Li 2006]

References:
[Plant 1982] Plant, A.R.; Moore, K.G. alpha-D-Mannosidase and alpha-D-galactosidase from protein bodies of Lupinus angustifolius cotyledons (1982), Phytochemistry, 21, 985-989.
[Brady 1967] Brady, R.O.; Gal, A.E.; Bradley, R.M.; Martensson, E. The metabolism of ceramide trihexosides. I. Purification and properties of an enzyme that cleaves the terminal galactose molecule of galactosylgalactosylglucosylceramide (1967), J. Biol. Chem., 242, 1021-1026.
[Mapes 1973b] Mapes, C.A.; Sweeley, C.C. Interconversion of the A and B forms of ceramide trihexosidase from human plasma (1973), Arch. Biochem. Biophys., 158, 297-304.
[Mapes 1972] Mapes, C.A.; Sweeley, C.C. Substrate specificity of ceramide trihexosidase (1972), FEBS Lett., 25, 279-281.
[Poulos 1978] Poulos, A.; Beckman, K. Trihexosylceramide alpha-galactosidase of human leucocytes (1978), Clin. Chim. Acta, 89, 35-45.
[Dey 1972] Dey, P.M.; Pridham, J.B. Biochemistry of alpha-galactosidases (1972), Adv. Enzymol. Relat. Areas Mol. Biol., 36, 91-130.
[Courtois 1966] Courtois, J.E.; Petek, F. alpha-Galactosidase from coffee beans (1966), Methods Enzymol., 8, 565-571.
[McCleary 1988] McCleary, B.V. alpha-D-Galactosidase from lucerne and guar seed (1988), Methods Enzymol., 160, 627-632.
[Alani 1989] Alani, S.R.; Smith, D.M.; Markakis, P. alpha-Galactosidases of Vigna unguiculata (1989), Phytochemistry, 28, 2047-2051.
[Shibuya 1997] Shibuya, H.; Kobayashi, H.; Sato, T.; Kim, W.S.; Yoshida, S.; Kaneko, S.; Kasamo, K.; Kusakabe, I. Purification, characterization and cDNA cloning of a novel alpha-Galactosidase from Mortierella vinacea (1997), Biosci. Biotechnol. Biochem., 61, 592-598.
[Cavazzoni 1987] Cavazzoni, V.; Adami, A.; Craveri, R. alpha-Galactosidase from yeast Candida javanica (1987), Appl. Microbiol. Biotechnol., 26, 555-559.
[Corchete 1987] Corchete, M.P.; Guerra, H. alpha- and beta-Galactosidase activities in protein bodies and cell walls of lentil seed cotyledons (1987), Phytochemistry, 26, 927-932.
[Wong 1986] Wong, H.C.; Hu, C.A.; Yeh, H.L.; Su, W.; Lu, H.C.; Lin, C.F. Production, purification and characterization of alpha-galactosidase from Monascus pilosus (1986), Appl. Environ. Microbiol., 52, 1147-152.
[Dey 1983] Dey, P.M.; Campillo, E.M.D.; Lezica R.P. Characterization of a glycoprotein alpha-Galactosidase from lentil seeds (Lens culinaris) (1983), J. Biol. Chem., 258, 923-929.
[Mujer 1984] Mujer, C.V.; Ramirez, D.A.; Mendoza, E.M.T. Coconut alpha-D-galactosidase isoenzymes: isolation, purification and characterization (1984), Phytochemistry, 23, 1251-1254.
[Itoh 1986] Itoh, T.; Uda, Y.; Nakagawa, H. Purification and characterization of alpha-galactosidase from watermelon (1986), J. Biochem., 99, 243-250.
[Gheradini 1985] Gheradini, F.; Babcock, M.; Salyers, A.A. Purification and characterization of two alpha-galactosidases associated with catabolism of guar gum and other alpha-galactosides by Bacteroides ovatus (1985), J. Bacteriol., 161, 500-506.
[Ohtakara 1984] Ohtakara, A.; Mitsutomi, M.; Uchida, Y. Purification and enzymatic properties of alpha-galactosidase from Pycnoporus cinnabarinus (1984), Agric. Biol. Chem., 48, 1319-1327.
[Gaudreault 1983] Gaudreault, P.R.; Webb, J.A. Partial purification and properties of an alkaline alpha-galactosidase from mature leaves of Cucurbita pepo (1983), Plant Physiol., 71, 662-668.
[Chinen 1981] Chinen, I.; Nakamura, T.; Fukuda, N. Purification and properties of alpha-galactosidase from immature stalks of Saccharum officinarum (sugar cane) (1981), J. Biochem., 90, 1453-1461.
[Dey 1981a] Dey, P.M. alpha-Galactosidase from sweet chestnut seeds (1981), Phytochemistry, 20, 1493-1496.
[Dey 1981b] Dey, P.M.; Kaus, H. alpha-Galactosidase of Proterioochromonas malhamensis (1981), Phytochemistry, 20, 45-48.
[Ueno 1980] Ueno, Y.; Ikami, T.; Yamauchi, R.; Kato, K. Purification and some properties of alpha-galactosidase from tubers of Stachys affinis (1980), Agric. Biol. Chem., 44, 2623-2629.
[Smart 1980] Smart, E.L.; Pharr, D.M. Characterization of alpha-Galactosidas from cucumber leaves (1980), Plant Physiol., 66, 731-734.
[Pederson 1980] Pederson, D.M.; Goodman, R. Isozymes of alpha-Galactosidas from Bacillus stearothermophilus (1980), Can. J. Microbiol., 26, 978-984.
[Itoh 1979] Itoh, T.; Shimura, S.; Adachi, S. alpha-galactosidase from alfalfa seeds (Medicago, sativa L.) (1979), Agric. Biol. Chem., 43, 1499-1504.
[Lazo 1978] Lazo, P.S.; Ochoa, A.G.; Gascon, S. alpha-Galactosidase (melibiase) from Saccharomyces carlsbergensis: structural and kinetic properties (1978), Arch. Biochem. Biophys., 191, 316-324.
[Oishi 1975] Oishi, K.; Aida, K. Sugar specificity in the induction and on the activity of Streptomyces alpha-D-Galactosidas (1975), Agric. Biol. Chem., 39, 2129-2135.
[Kawamura 1976] Kawamura, S.; Kasai, T.; Tanusi, S. Purification ans properties of alpha-galactosidase from Escherichia coli subsp. communior IAM 1272 (1976), Agric. Biol. Chem., 40, 641-648.
[Dey 1994] Dey, P.M.; Wallenfels, K. Isolation and characterization of alpha-Galactosidas from Lens esculanta (1994), Eur. J. Biochem., 50, 107-112.
[Dey 1974] Dey, P.M.; Dixon, M. Separation and properties of alpha-galactosidase and beta-galactosidase from Cajanus indicus (1974), Biochim. Biophys. Acta, 370, 296-275.
[Kaji 1972] Kaji, A.; Yoshihara, O. Purification and properties of alpha-galactosidasr produced by Corticium rolfsii (1972), Agric. Biol. Chem., 36, 1335-1342.
[Malhotra 1967] Malhotra, O.P.; Dey.P.M. Purification and physical properties of sweet almond alpha Galactosidas (1967), Biochem. J., 103, 508-513.
[Dhar 1994] Dhar, M.; Mitra, M.; Hata, J.; Butnariu, O.; Smith, D. Purification and characterization of Phaseolus vulgaris alpha-D-galactosidasr isozymes (1994), Biochem. Mol. Biol. Int., 34, 1055-1062.
[Zeilinger 1993] Zeilinger, S.; Kristufek, D.; Arisan-Atac, I.; Hodits, R.; Kubicek, C.P. Conditions of formation, purification, and characterization of an alpha-galactosidase of Trichoderma reesei RUT C-30 (1993), Appl. Biochem. Biotechnol., 59, 1347-1353.
[Duffaud 1997] Duffaud, G.D.; McCutchen, C.M.; Leduc, P.; Parker, K.N.; Kelly, R.M. Purification and characterization of extremely thermostable beta-mannanase, beta-mannosidase, and alpha-galactosidase from the hyperthermophilic eubacterium Thermotoga neopolitana 5068 (1997), Appl. Biochem. Biotechnol., 63, 169-177.
[Zhu 1996] Zhu, A.; Leng.L.; Monahan, C.; Zhang, Z.; Hurst, R.; Lenny, L.; Goldstein, J. Characterization of a recombinant alpha-galactosidase for use in seroconversion from blood group B to 0 of human erythrocytes (1996), Arch. Biochem. Biophys., 327, 324-329.
[Liebl 1998] Liebl, W.; Wagner, B.; Schellhase, J. Properties of an alpha-Galactosidas, and structure of its gene galA, within an alpha- and beta-galactoside utilization gene cluster of the hyperthermophilic bacterium Thermotoga maritima (1998), Syst. Appl. Microbiol., 21, 1-11.
[Haibach 1991] Haibach, F.; Hata, J.; Mitra, M.; Dhar, M.; Harmata, M.; Sun, P.; Smith, D. Purification and characterization of a coffea canephora alpha-D-galactosidas isozyme (1991), Biochem. Biophys. Res. Commun., 181, 1564-1571.
[Garro 1993] Garro, M.S.; De Giori, G.S.; De Valdez, G.F.; Oliver, G. Characterization of alpha-galactosidase from Lactobacillus fermentum (1993), J. Appl. Bacteriol., 75, 485-488.
[Nadkarni 1992] Nadkarni, M.A.; Nair, C.K.K.; Pandey, N.V.; Pradhan, D.S. Characterization of alpha-galactosidase from Corynebacterium muresepticum and mechanism of its induction (1992), J. Gen. Appl. Microbiol., 38, 23-34.
[Zapater 1990] Zapater, I.G.; Ullah, A.H.J.; Wodzinsky, R.J. Extracellular alpha-galactosidase (e.c. 3.2.1.22) from Aspergillus ficuum NRRL 3135 purification and characterization (1990), Prep. Biochem., 20, 263-296.
[Rios 1993] Rios, S.; Pedregosa, A.M.; Monistrol, I.F.; Laborda, F. Purification and molecular properties of an alpha-galactosidase synthesized and secreted by Aspergillus nidulans (1993), FEMS Microbiol. Lett., 112, 35-42.
[Zaprometova 1990] Zaprometova, O.; Ulezlo, I.V.; Lakhtin, V.M. Structure and properties of a Cephalosporium acremonium alpha-galactosidase (1990), Glycoconj. J., 7, 287-300.
[McCutchen 1996] McCutchen, C.M.; Duffaud, G.D.; Leduc, P.; Petersen, A.R.H.; Tayal, A.; Khan, S.A.; Kelly, R.M. Characterization of extremely thermostable enzymatic breakers (alpha-1,6-galactosidase and beta-1,4-mannanase) from the hyperthermophilic bacterium Thermotoga neapolitana 5068 for hydrolysis of guar gum (1996), Biotechnol. Bioeng., 52, 332-339.
[Prendecka 2003] Prendecka, M.; Szyjka, K.; Rogalski, J. Purification and properties of alpha-galactosidase isozymes from Phlebia radiata (2003), Acta Microbiol. Pol., 52, 25-33.
[Ishii 2000] Ishii, S.; Suzuki, Y.; Fan, J.Q. Role of Ser-65 in the activity of alpha-galactosidase A: characterization of a point mutation (S65T) detected in a patient with Fabry disease (2000), Arch. Biochem. Biophys., 377, 228-233.
[Puchart 2000] Puchart, V.; Vrsanska, M.; Bhat, M.K.; Biely, P. Purification and characterization of alpha-galactosidase from a thermophilic fungus Thermomyces lanuginosus (2000), Biochim. Biophys. Acta, 1524, 27-37.
[Sripuan 2003] Sripuan, T.; Aoki, K.; Yamamoto, K.; Tongkao, D.; Kumagai, H. Purification and characterization of thermostable alpha-galactosidase from Ganoderma lucidum (2003), Biosci. Biotechnol. Biochem., 67, 1485-1491.
[Xiao 2000] Xiao, M.; Tanaka, K.; Quian, X.M.; Yamamoto, K.; Kumagai, H. High-yield production and characterization of alpha-galactosidase from Bifidobacterium breve grown on raffinose (2000), Biotechnol. Lett., 22, 747-751.
[Kim 2003] Kim, W.D.; Kaneko, S.; Park, G.G.; Tanaka, H.; Kusakabe, I.; Kobayashi, H. Purification and characterization of alpha-galactosidase from sunflower seeds (2003), Biotechnol. Lett., 25, 353-358.
[Ozsoy 2003] Ozsoy, N.; Berkkan, H. Production and characterization of alpha-galactosidase from Aspergillus flavipes (2003), Cell Biochem. Funct., 21, 387-389.
[Grossmann 2001] Grossmann, G.A.; Terra, W.R. alpha-Galactosidases from the larval midgut of Tenebrio molitor (coleoptera) and Spodoptera frugiperda (lepidoptera) (2001), Comp. Biochem. Physiol. B, 128, 109-122.
[Kusumoto 2000] Kusumoto, K.; Shirahata, S.; Kamei, Y. Purification and characterization of alpha-D-galactosidase produced by ADG cell line established from abalon digestive gland (2000), Cytotechnology, 33, 47-52.
[King 2002] King, M.R.; White, B.A.; Blaschek, H.P.; Chassy, B.M.; Mackie, R.I.; Cann, I.K.O. Purification and characterization of a thermostable alpha-galactosidase from Thermoanaerobacterium polysaccharolyticum (2002), J. Agric. Food Chem., 50, 5676-5682.
[Bryant 2001] Bryant, R.J.; Rao, D.R. Purification and characterization of alpha-galactosidase from peanuts (2001), J. Food Biochem., 25, 139-156.
[Miller 2001] Miller, E.S.; Parker, K.N.; Liebl, W.; Lam, D.; Callem, W.; Snead, M.A.; mathur, E.J.; Short, J.M.; Kelly, R.M. alpha-D-Galactosidases from Thermotoga species (2001), Methods Enzymol., 330, 246-260.
[Guimaraes 2001] Guimaraes, V.M.; Tavares de Rezende, S.; Moreira, M.A.; Goncalves de Barros, E.; Felix, C.R. Characterization of alpha-galactosidases from germinating soybean seed and their use for hydrolysis of oligosaccharides (2001), Phytochemistry, 58, 67-73.
[Kim 2002] Kim, W.D.; Kobayashi, O.; Kaneko, S.; Sakakibara, Y.; Park, G.G.; Kusakabe, I.; Tanaka, H.; Kobayashi, H. alpha-Galactosidase from cultured rice (Oryza sativa L. var. Nipponbare) cells (2002), Phytochemistry, 61, 621-630.
[Post 2005] Post, D.A.; Luebke, V.E. Purification, cloning, and properties of alpha-galactosidase from Saccharopolyspora erythraea and its use as a reporter system (2005), Appl. Microbiol. Biotechnol., 67, 91-96.
[Soh 2006] Soh, C.P.; Ali, Z.M.; Lazan, H. Characterisation of an alpha-galactosidase with potential relevance to ripening related texture changes (2006), Phytochemistry, 67, 242-254.
[Ishii 2007] Ishii, S.; Chang, H.H.; Kawasaki, K.; Yasuda, K.; Wu, H.L.; Garman, S.C.; Fan, J.Q. Mutant alpha-galactosidase A enzymes identified in Fabry disease patients with residual enzyme activity: biochemical characterization and restoration of normal intracellular processing by 1-deoxygalactonojirimycin (2007), Biochem. J., 406, 285-295.
[Rezessy-Szabo 2007a] Rezessy-Szabo, J.M.; Nguyen, Q.D.; Hoschke, A.; Braet, C.; Hajos, G.; Claeyssens, M. A novel thermostable alpha -galactosidase from the thermophilic fungus Thermomyces lanuginosus CBS 395.62/b: Purification and characterization (2007), Biochim. Biophys. Acta, 1770, 55-62.
[Li 2007] Li, S.; Kim, W.D.; Kaneko, S.; Prema, P.A.; Nakajima, M.; Kobayashi, H. Expression of rice (Oryza sativa L. var. Nipponbare) alpha-galactosidase genes in Escherichia coli and characterization (2007), Biosci. Biotechnol. Biochem., 71, 520-526.
[Carrera-Silva 2006] Carrera-Silva, E.A.; Silvestroni, A.; LeBlanc, J.G.; Piard, J.C.; Savoy de Giori, G.; Sesma, F. A thermostable alpha-galactosidase from Lactobacillus fermentum CRL722: genetic characterization and main properties (2006), Curr. Microbiol., 53, 374-378.
[Gote 2007] Gote, M.M.; Khan, M.I.; Khire, J.M. Active site directed chemical modification of alpha-galactosidase from Bacillus stearothermophilus (NCIM 5146): Involvement of lysine, tryptophan and carboxylate residues in catalytic site (2007), Enzyme Microb. Technol., 40, 1312-1320.
[Cao 2007] Cao, Y.; Yang, P.; Shi, P.; Wang, Y.; Luo, H.; Meng, K.; Zhang, Z.; Wu, N.; Yao, B.; Fan, Y. Purification and characterization of a novel protease-resistant alpha-galactosidase from Rhizopus sp. F78 ACCC 30795 (2007), Enzyme Microb. Technol., 41, 835-841.
[Jacobson 2007] Jacobson, R.L.; Studentsky, L.; Schlein, Y. Glycolytic and chitinolytic activities of Phlebotomus papatasi (Diptera: Psychodidae) from diverse ecological habitats (2007), Folia Parasitol., 54, 301-309.
[Ramalingam 2007] Ramalingam, S.T.; Saraswathy, N.; Sadasivam, S.; Subha, K.; Poorani, N. Purification and properties of alpha-galactosidase from white-rot fungus Pleurotus florida (2007), Indian J. Biochem. Biophys., 44, 76-81.
[Falkoski 2006] Falkoski, D.L.; Guimaraes, V.M.; Callegari, C.M.; Reis, A.P.; de Barros, E.G.; de Rezende, S.T. Processing of soybean products by semipurified plant and microbial alpha-galactosidases (2006), J. Agric. Food Chem., 54, 10184-10190.
[Brouns 2006] Brouns, S.J.; Smits, N.; Wu, H.; Snijders, A.P; Wright, P.C.; de Vos, W.M.; van der Oost, J. Identification of a novel alpha-galactosidase from the hyperthermophilic archaeon Sulfolobus solfataricus. (2006), J. Bacteriol., 188, 2392-2399.
[Simerska 2007] Simerska, P.; Monti, D.; Cechova, I.; Pelantova, H.; Mackova, M.; Bezouska, K.; Riva, S.; Kren, V. Induction and characterization of an unusual alpha-D-galactosidase from Talaromyces flavus (2007), J. Biotechnol., 128, 61-71.
[Waghmare 2007] Waghmare, S.R.; Ghosh, J.S.; Govindwar, S.P. alpha-Galactosidase activity from Aspergillus species on melibiose (2007), J. Microb. World, 9, 218-222.
[Gote 2006] Gote, M.M.; Khan, M.I.; Gokhale, D.V.; Bastawde, K.B.; Khire, J.M. Purification, characterization and substrate specificity of thermostable alpha-galactosidase from Bacillus stearothermophilus (NCIM-5146) (2006), Process Biochem., 41, 1311-1317.
[Li 2006] Li, H.; Liang, W.Q.; Wang, Z.Y.; Luo, N.; Wu, X.Y.; Hu, J.M.; Lu, J.Q.; Zhang, X.Y.; Wu, P.C.; Liu, Y.H. Enhanced Production and Partial Characterization of Thermostable ?-galactosidase by Thermotolerant Absidia sp.WL511 in Solid-state Fermentation using Response Surface Methodology (2006), World J. Microbiol. Biotechnol., 22, 1-7.
[Anisha 2007] Anisha, G.S.; Prema, P. Production of ?-galactosidase by a novel actinomycete Streptomyces griseoloalbus and its application in soymilk hydrolysis (2007), World J. Microbiol. Biotechnol., 23, 859-864.
[Shankar 2009] Shankar, S.K.; Dhananjay, S.K.; Mulimani, V.H. Purification and characterization of thermostable alpha-galactosidase from Aspergillus terreus (GR) (2009), Appl. Biochem. Biotechnol., 152, 275-285.
[Goulas 2009] Goulas, T.; Goulas, A.; Tzortzis, G.; Gibson, G.R. A novel alpha-galactosidase from Bifidobacterium bifidum with transgalactosylating properties: gene molecular cloning and heterologous expression (2009), Appl. Microbiol. Biotechnol., 82, 471-477.
[Cao 2009a] Cao, Y.; Wang, Y.; Meng, K.; Bai, Y.; Shi, P.; Luo, H.; Yang, P.; Zhou, Z.; Zhang, Z.; Yao, B. A novel protease-resistant alpha-galactosidase with high hydrolytic activity from Gibberella sp. F75: gene cloning, expression, and enzymatic characterization (2009), Appl. Microbiol. Biotechnol., 83, 875-884.
[Sinitsyna 2008] Sinitsyna, O.A.; Fedorova, E.A.; Vakar, I.M.; Kondratieva, E.G.; Rozhkova, A.M.; Sokolova, L.M.; Bubnova, T.M.; Okunev, O.N.; Chulkin, A.M.; Vinetsky, Y.P.; Sinitsyn, A.P. Isolation and characterization of extracellular alpha-galactosidases from Penicillium canescens (2008), Biochemistry (Moscow), 73, 97-106.
[Cao 2008] Cao, Y.; Huang, H.; Meng, K.; Yang, P.; Shi, P.; Wang, Y.; Luo, H.; Zhang, Z.; Wu, N.; Yao, B. Cloning and functional expression of an alpha-galactosidase from Yersinia pestis biovar Microtus str. 91001 (2008), Biosci. Biotechnol. Biochem., 72, 2203-2205.
[Zhao 2008] Zhao, H.; Lu, L.; Xiao, M.; Wang, Q.; Lu, Y.; Liu, C.; Wang, P.; Kumagai, H.; Yamamoto, K. Cloning and characterization of a novel alpha-galactosidase from Bifidobacterium breve 203 capable of synthesizing Gal-alpha-1,4 linkage (2008), FEMS Microbiol. Lett., 285, 278-283.
[Viana 2009] Viana, P.A.; de Rezende, S.T.; Passos, F.M.; Oliveira, J.S.; Teixeira, K.N.; Santos, A.M.; Bemquerer, M.P.; Rosa, J.C.; Santoro, M.M.; Guimaraes, V.M. Debaryomyces hansenii UFV-1 intracellular alpha-galactosidase characterization and comparative studies with the extracellular enzyme (2009), J. Agric. Food Chem., 57, 2515-2522.
[Fialho 2008] Fialho, L.d.S.; Guimaraes, V.M.; Callegari, C.M.; Reis, A.P.; Barbosa, D.S.; Borges, E.E.; Moreira, M.A.; de Rezende, S.T. Characterization and biotechnological application of an acid alpha-galactosidase from Tachigali multijuga Benth. seeds (2008), Phytochemistry, 69, 2579-2585.
[Cao 2009b] Cao, Y.; Wang, Y.; Luo, H.; Shi, P.; Meng, K.; Zhou, Z.; Zhang, Z.; Yao, B. Molecular cloning and expression of a novel protease-resistant GH-36 alpha-galactosidase from Rhizopus sp. F78 ACCC 30795 (2009), J. Microbiol. Biotechnol., 19, 1295-1300.
[Balabanova 2010] Balabanova, L.A.; Bakunina, I.Y.; Nedashkovskaya, O.I.; Makarenkova, I.D.; Zaporozhets, T.S.; Besednova, N.N.; Zvyagintseva, T.N.; Rasskazov, V.A. Molecular characterization and therapeutic potential of a marine bacterium Pseudoalteromonas sp. KMM 701 alpha-galactosidase (2010), Mar. Biotechnol., 12, 111-120.
[Meng 2008] Meng, F.; Hu, L.; Wang, S.; Sui, X.; Wei, L.; Wei, Y.; Sun, J.; Zhang, Z. Effects of exogenous abscisic acid (ABA) on cucumber seedling leaf carbohydrate metabolism under low temperature (2008), Plant Growth Regul., 56, 233-244.
[Hu 2009] Hu, L.; Meng, F.; Wang, S.; Sui, X.; Li, W.; Wei, Y.; Sun, J.; Zhang, Z. Changes in carbohydrate levels and their metabolic enzymes in leaves, phloem sap and mesocarp during cucumber (Cucumis sativus L.) fruit development (2009), Sci. Hortic., 121, 131-137.
[Ferreira 2011] Ferreira, J.G.; Reis, A.P.; Guimaraes, V.M.; Falkoski, D.L.; Fialho, L.d.a..S.; de Rezende, S.T. Purification and characterization of Aspergillus terreus alpha-galactosidases and their use for hydrolysis of soymilk oligosaccharides (2011), Appl. Biochem. Biotechnol., 164, 1111-1125.
[Zhou 2010] Zhou, J.; Shi, P.; Huang, H.; Cao, Y.; Meng, K.; Yang, P.; Zhang, R.; Chen, X.; Yao, B. A new beta-galactosidase from symbiotic Flavobacterium sp. TN17 reveals four residues essential for beta-galactosidase activity of gastrointestinal bacteria (2010), Appl. Microbiol. Biotechnol., 88, 1297-1309.
[Chakladar 2011] Chakladar, S.; Cheng, L.; Choi, M.; Liu, J.; Bennet, A.J. Mechanistic evaluation of MelA alpha-galactosidase from Citrobacter freundii: a family 4 glycosyl hydrolase in which oxidation is rate-limiting (2011), Biochemistry, 50, 4298-4308.
[Wang 2010] Wang, H.; Luo, H.; Li, J.; Bai, Y.; Huang, H.; Shi, P.; Fan, Y.; Yao, B. An alpha-galactosidase from an acidophilic Bispora sp. MEY-1 strain acts synergistically with beta-mannanase (2010), Biores. Technol., 101, 8376-8382.
[Nakai 2010] Nakai, H.; Baumann, M.J.; Petersen, B.O.; Westphal, Y.; Hachem, M.A.; Dilokpimol, A.; Duus, J.?.; Schols, H.A.; Svensson, B. Aspergillus nidulans alpha-galactosidase of glycoside hydrolase family 36 catalyses the formation of alpha-galacto-oligosaccharides by transglycosylation (2010), FEBS J., 277, 3538-3551.
[Fernandez-Leiro 2010b] Fernandez-Leiro, R.; Pereira-Rodriguez, A.; Cerdan, M.E.; Becerra, M.; Sanz-Aparicio, J. Structural analysis of Saccharomyces cerevisiae alpha-galactosidase and its complexes with natural substrates reveals new insights into substrate specificity of GH27 glycosidases (2010), J. Biol. Chem., 285, 28020-28033.
[Shankar 2011] Shankar, S.K.; Kumar, S.K.; Mulimani, V.H. Calcium alginate entrapped preparation of alpha-galactosidase: its stability and application in hydrolysis of soymilk galactooligosaccharides (2011), J. Ind. Microbiol. Biotechnol., 38, 1399-1405.
[Patil 2010] Patil, A.G.; K, P.K.; Mulimani, V.H.; Veeranagouda, Y.; Lee, K. alpha-Galactosidase from Bacillus megaterium VHM1 and its application in removal of flatulence-causing factors from soymilk (2010), J. Microbiol. Biotechnol., 20, 1546-1554.
[Simila 2010] Simila, J.; Gernig, A.; Murray, P.; Fernandes, S.; Tuohy, M.G. Cloning and expression of a thermostable alpha-galactosidase from the thermophilic fungus Talaromyces emersonii in the methylotrophic yeast Pichia pastoris (2010), J. Microbiol. Biotechnol., 20, 1653-1663.
[Fredslund 2011] Fredslund, F.; Hachem, M.A.; Larsen, R.J.; S?rensen, P.G.; Coutinho, P.M.; Lo Leggio, L.; Svensson, B. Crystal structure of alpha-galactosidase from Lactobacillus acidophilus NCFM: insight into tetramer formation and substrate binding (2011), J. Mol. Biol., 412, 466-480.
[Tsukimura 2011] Tsukimura, T.; Chiba, Y.; Ohno, K.; Saito, S.; Tajima, Y.; Sakuraba, H. Molecular mechanism for stabilization of a mutant alpha-galactosidase A involving M51I amino acid substitution by imino sugars (2011), Mol. Genet. Metab., 103, 26-32.
[Peters 2010] Peters, S.; Egert, A.; Stieger, B.; Keller, F. Functional identification of Arabidopsis ATSIP2 (At3g57520) as an alkaline alpha-galactosidase with a substrate specificity for raffinose and an apparent sink-specific expression pattern (2010), Plant Cell Physiol., 51, 1815-1819.
[Zhou 2012] Zhou, J.; Dong, Y.; Li, J.; Zhang, R.; Tang, X.; Mu, Y.; Xu, B.; Wu, Q.; Huang, Z. Cloning, heterologous expression, and characterization of novel protease-resistant alpha-galactosidase from new Sphingomonas strain (2012), J. Microbiol. Biotechnol., 22, 1532-1539.
[Keegstra 1970] Keegstra, K.; Albersheim, P. The Involvement of glycosidases in the cell wall metabolism of suspension-cultured Acer pseudoplatanus cells (1970), Plant Physiol., 45, 675-678.
[Saad 2012] Saad, R.R.; Fawzi, E.M. Purification and characterization of a thermostable alpha-galactosidase from Thielavia terrestris NRRL 8126 in solid state fermentation (2012), Acta Biol. Hung., 63, 138-150 .
[Rezessy-Szabo 2007b] Rezessy-Szabo, J.M.; Nguyen, Q.D.; Hoschke, A.; Braet, C.; Hajos, G.; Claeyssens, M. A novel thermostable alpha-galactosidase from the thermophilic fungus Thermomyces lanuginosus CBS 395.62/b purification and characterization (2007), Biochim. Biophys. Acta, 1770, 55-62 .
[Katrolia 2012] Katrolia, P.; Jia, H.; Yan, Q.; Song, S.; Jiang, Z.; Xu, H. Characterization of a protease-resistant alpha-galactosidase from the thermophilic fungus Rhizomucor miehei and its application in removal of raffinose family oligosaccharides (2012), Biores. Technol., 110, 578-586 .
[E 2015] E, S.; Potumarthi, R.; A, N.; Mangamoori, L. Purification and characterisation of intracellular alpha-galactosidases from Acinetobacter sp. (2015), 3 Biotech, 5, 925-932 .
[Yang 2015] Yang, D.; Tian, G.; Du, F.; Zhao, Y.; Zhao, L.; Wang, H.; Ng, T.B. A fungal alpha-galactosidase from Pseudobalsamia microspora capable of degrading raffinose family oligosaccharides (2015), Appl. Biochem. Biotechnol., 176, 2157-2169 .
[Yakimova 2017] Yakimova, B.; Tchorbanov, B.; Stoineva, I. Alpha-galactosidase and invertase from Penicillium chrysogenum sp.23 Purification, characteristics and hydrolysis of raffinose (2017), Bulg. Chem. Commun., 49, 101-106 .
[Baffa Junior 2018] Baffa Junior, J.; Viana, P.; de Rezende, S.; Soares, N.; Guimaraes, V. Immobilization of an alpha-galactosidase from Debaryomyces hansenni UFV-1 in cellulose film and its application in oligosaccharides hydrolysis (2018), Food Bioprod. Process., 111, 30-36 .
[Golotin 2016] Golotin, V.A.; Balabanova, L.A.; Noskova, Y.A.; Slepchenko, L.V.; Bakunina, I.Y.; Vorobieva, N.S.; Terenteva, N.A.; Rasskazov, V.A. Optimization of cold-adapted alpha-galactosidase expression in Escherichia coli (2016), Protein Expr. Purif., 123, 14-18 .
[Sasaki 2021] Sasaki, Y.; Uchimura, Y.; Kitahara, K.; Fujita, K. Characterization of a GH36 alph-D-galactosidase associated with assimilation of gum arabic in Bifidobacterium longum subsp. longum JCM7052 (2021), J. Appl. Glycosci., 68, 47-52 .